Steroid degradation

ModelSEED model template for Gram-positive bacteria, version 7. Each reaction is followed by the functional roles that bring it into a model.

O2 + Cholesterol => H2O2 + Cholestenone (rxn01064; conditional)
NAD + Testosterone <=> NADH + H+ + Androstenedione (rxn01336; conditional)
NADP + Testosterone <=> NADPH + H+ + Androstenedione (rxn01338; conditional)
O2 + 3,4-Dihydroxy-9,10-secoandrosta-1,3,5(10)-triene-9,17-dione => H+ + 3-Hydroxy-5,9,17-trioxo-4,5:9,10-disecoandrosta-1(10),2-dien-4-oate (rxn03152; conditional)